Caption: A proposed pathway for 4-OHEN diacetate entering into cytoplasm, generating 4-OHEN by esterases to form cyclic bulky DNA adducts. The three chiral centers (1’, 2’, and 3’) in 4-OHEN-DNA adducts are labeled.
Paper: Development of a Liquid Chromatography Electrospray Ionization Tandem Mass Spectrometry Method for Analysis of Stable 4-Hydroxyequilenin-DNA Adducts in Human Breast Cancer Cells. Zhican Wang, et al. Chem Res Toxicol. ;22(6):1129-1136. PMC2714912, F1
Pathway figure: A proposed pathway for 4-OHEN diacetate entering into cytoplasm, generating 4-OHEN by esterases to form cyclic bulky DNA adducts
